Ozolinone (USAN)
KEGG drug D05323

Properties
* Formula: C11H16N2O3S
* Exact mass: 256.0882
* Mol weight: 256.32

Efficacy
* Diuretic

Class
* Cardiovascular agent
* DG01748  Loop diuretic

Classification
* Drug groups > Cardiovascular agent > DG01748  Loop diuretic

Comment
* loop diuretic

Cross-references
* CAS: 56784-39-5
* PubChem: 47207018
* LigandBox: D05323
* NIKKAJI: J209.349I
